tridecane
Homo sapiens, Comparative Toxicogenomics Database, MeSH C094074

Tridecane results in increased expression of mRNA:
- CXCL8 (PMID 27965148)

Interactions in context:
- tridecane results in increased expression of and results in increased secretion of CXCL8 protein (PMID 19720135)
- tridecane results in increased expression of and results in increased secretion of IL1A protein (PMID 19720135)
- tridecane results in increased expression of and results in increased secretion of IL6 protein (PMID 19720135)
